Relations of Homo sapiens NF1P1 in Comparative Toxicogenomics Database, through Pathway Commons

NF1P1 is affected by benzo[a]pyrene [PMID 27901495].